phf8 (ZFIN:ZDB-GENE-060419-1)
GO-CAM causal activity model. Organism: Danio rerio.

Annotated activities:
- phf8 acts causally upstream of or within primitive erythrocyte differentiation [mutant phenotype: PMID 24240475]
- phf8 acts causally upstream of or within embryonic viscerocranium morphogenesis [mutant phenotype: PMID 20622853]
- phf8 acts causally upstream of or within brain development [mutant phenotype: PMID 20622853]
- phf8 acts causally upstream of or within regulation of neuron apoptotic process [genetic interaction: PMID 20622853]